Organism: Plasmodium falciparum 3D7
Source: Malaria Parasite Metabolic Pathways (MPMP)

Proteins in the map:
- EF-G: PF3D7_1233000 (elongation factor G)
- EF-Tu: PF3D7_1330600 (elongation factor Tu, putative); PF3D7_API02900 (elongation factor Tu)
- IF2: PF3D7_1312400 (translation initiation factor IF-2, putative)
- IF3: PF3D7_0825200 (translation initiation factor IF-3)
- RF1 (EC 3.1.1.29): PF3D7_1428600 (peptide chain release factor 1)
- RRF2: PF3D7_0420400 (ribosome-recycling factor)

Pathway name: Translation in mitochondrion

Category: Physiology > Mitochondrial functions
